Pathway figure: Cholesterol metabolism in the brain
Paper: Cholesterol 24-Hydroxylase: An Enzyme of Cholesterol Turnover in the Brain. David W. Russell, et al. Annu Rev Biochem. ;78:1017-1040. PMC2837268, F1

Caption: Cholesterol metabolism in the brain. (a) An abbreviated cholesterol biosynthetic pathway is shown in which key intermediates and enzymes are highlighted. Statins reduce the flow of intermediates through the biosynthetic pathway by inhibiting 3-hydroxy-3-methylglutaryl coenzyme A (HMG CoA) reductase. Farnesyl diphosphate (farnesyl-PP) and geranylgeranyl diphosphate are polyisoprenoid end products of the pathway. Knockout of the cholesterol 24-hydroxylase gene causes cholesterol accumulation and activation of a negative feedback pathway that suppresses the reductase enzyme as well as others in the pathway and subsequently decreases cholesterol synthesis. Redrawn from . (b) Cholesterol synthesis and accumulation in mouse brain as a function of age of the animal.
